# Nitric-oxide synthase (NADPH) (Nitric oxide synthase, nos2a, UniProt A7WK81)

Organism: not recorded
EC: 1.14.13.39

## Function
Produces nitric oxide (NO).

## Reactions catalysed
2 L-Arginine + 4 Oxygen + 3 NADPH + 3 Hydrogen Ion <=> 2 Nitric oxide + 3 Citrulline + 3 NADP + 4 Water